Phospholipid metabolism in Listeria monocytogenes serovar 1/2a (strain ATCC BAA-679 / EGD-e)

Class: Lipid metabolism

Member: Phosphate acyltransferase, gene plsX (lmo1809), UniProt Q8Y688, EC 2.3.1.274
  a fatty acyl-[ACP] + phosphate = an acyl phosphate + holo-[ACP] [RHEA:42292]
  Location: Cytoplasm
  Evidence for the pathway: by sequence model
Member: Glycerol-3-phosphate acyltransferase, gene plsY (lmo1284), UniProt Q8Y7J3, EC 2.3.1.275
  an acyl phosphate + sn-glycerol 3-phosphate = a 1-acyl-sn-glycero-3-phosphate + phosphate [RHEA:34075]
  Location: Cell membrane; Multi-pass membrane protein
  Evidence for the pathway: by sequence model
